ATAD3A
Organism: Homo sapiens
Identifier: Q9NVI7
Protein name: ATPase family AAA domain-containing protein 3A

Regulation collected from pathway and interaction resources:
- RIPK3 (Receptor-interacting serine/threonine-protein kinase 3) acts on ATAD3A [PhosphoPoint, SPIKE; PMID 14743216]
- SMARCA4 (SWI/SNF-related matrix-associated actin-dependent regulator of chromatin subfamily A member 4) regulates transcription of ATAD3A [PAZAR; PMID 19505939]
- Binding partners, no direction known: CFTR [HINT, SPIKE; PMID 17110338, 26618866, 17145710]

Intercellular roles and location: intracellular, transmembrane